# The Lacticin 481 (Lacticin 481) Family (TC 1.C.21)

Transporter Classification Database family. Class 1: Channels/Pores; subclass 1.C: Pore-Forming Toxins (Proteins and Peptides). Superfamily: 481 Lantibiotic Bacteriocin (La-Ba) Superfamily.

Many organisms synthesize proteins (or peptides) which are degraded to relatively small hydrophobic or amphipathic, bioactive peptides. These peptides exhibit antibiotic, fungicidal, virucidal, hemolytic and/or tumoricidal activities by interacting with membranes and forming transmembrane channels that allow the free flow of electrolytes, metabolites and water across the phospholipid bilayers. Most of these peptides appear to function in biological warfare. There are many designations given to these bioactive peptides. They include the magainins, cecropins, melittins, defensins, bacteriocidins, etc. The proteins in each family within this functional superfamily are homologous, but they exhibit little or no significant sequence similarity with members of the other families. Thus, each family may have evolved independently. However, certain common structural features observed between members of distinct families suggest that at least some of these families share a common ancestry.

The generalized transport reaction catalyzed by channel-forming amphipathic peptides is: small solutes, electrolytes and water (in) small solutes, electrolytes and water (out). A list of these peptides in classes I - IV (below) was derived from [S. Upatissa & RJ Mitchell (PMID: 36753040)].

Bacteriocin classification

Examples for each class

Class

Subclass

Class I

Post-translationally modified

a. Lantibiotics

b. Circular peptides

c. sec dependent circular peptides

d. Linear azol(in)e-containing peptides

e. Glycocins

f. Lasso peptides

Cinnamycin (Machaidze & Seelig, 2003; Vestergaard et al., 2019)

Duramycin (Huo et al., 2017)

Mersacidin (Altena et al., 2000; Guder et al., 2002), Salivaricin (Birri et al., 2012; Wayah & Philip, 2018), Epidermin (Nakazono et al., 2022; Schnell et al., 1988), Gallidermin (Bengtsson et al., 2018; Saising et al., 2012), Mutacin (Krull et al., 2000; Novak et al., 1994), Mersacidin (Brötz et al., 1998; Kruszewska et al., 2004)

Streptin 1, Streptin 2 (Wescombe & Tagg, 2003)

Plantaricin LR14 (Tiwari & Srivastava, 2008)

Variacin (O’mahony et al., 2001)

Nukacin (Wilaipun et al., 2008)

Lacticin 3147 (Wiedemann et al., 2006)

Nisin (Cheigh & Pyun, 2005; Chen et al., 2020)

Gassericin A (Pandey et al., 2013), Garvicin ML (Borrero et al., 2011)

Microcin C7 (Guijarro et al., 1995)

Microcin J25 (Bayro et al., 2003)

Class II

Unmodified peptides

a. Pediocin-like

b. Consists of two different peptides

c. Circular

d. Miscellaneous

Pediocin PA-1 (Rodríguez et al., 2002)

Microcin L (Gaillard-Gendron et al., 2000)

Leucocin (Hastings et al., 1991; Sawa et al., 2010; Wan et al., 2013), Enterocin (Balla et al., 2000; Mareková et al., 2007)

Enterocin T (Chen et al., 2013)

Bovicin 255 (Whitford et al., 2001)

Lacticin Q (Fujita et al., 2007)

Coagulin (Fu et al., 2018; Le Marrec et al., 2000), Ubericin (Heng et al., 2007; Oftedal et al., 2021), Divergicin (Hoick et al., 1996; Naghmouchi et al., 2007a, 2007b; Tahiri et al., 2004)

Microcin N (Corsini et al., 2010)

Microcin S (Zschüttig et al., 2012)

Class III

a. Bacteriolytic

b. Non-lytic

Helveticin V-1829 (Choi et al., 2022; Vaughan et al., 1992), Caseicin 80 (Choi et al., 2022; Rammelsberg et al., 1990)

Colicin U (Smajs et al., 1997), Colicin B (Hilsenbeck et al., 2004)

Klebicin (Denkovskienė et al., 2019; Riley et al., 2001)

Salmocins (Łojewska et al., 2022; Schneider et al., 2018)

Stenocins (Paškevičius et al., 2022)

Class IV

Contains a lipid or carbohydrate moiety

Bacteriocins are bacterially produced peptide antibiotics with the ability to kill a limited range of bacteria, usually but not always those that are closely related to the producer bacterium. Many of them exhibit structural features typical of members of the eukaryotic channel-forming amphipathic peptides. That is, they are usually synthesized as small precursor proteins or peptides which are processed with proteolytic elimination of their N-terminal leader sequences, and the resultant mature peptides form one, two or more putative amphipathic transmembrane α-helical spanners (TMSs). For those with two TMSs, a characteristic hinge region that separates the two putative transmembrane segments is usually observed. A similar structural arrangement occurs in the two-TMS Cecropin A proteins (TC #1.C.17).

Many bacteriocins are encoded in operons that also encode an immunity protein and an ABC transport system (TC #3.A.1) with a protease domain at the N-terminus. The ABC systems export the bacteriocins while the protease domains cleave the N-terminal leader sequence. A few bacteriocins are exported by the type II general secretory pathway rather than by ABC-type export systems. In some cases, expression of the bacteriocin-encoding operon is induced by a bacteriocin-like peptide which acts in conjunction with a two component sensor kinase-response regulator to effect induction.

Class I lantibiotic bacteriocins are small membrane-active channel-forming peptides of less than 5 kDa. They contain the unusual amino acids lanthionine and β-methyl lanthionine, as well as dehydrated residues. One member of family 1.C.22 (TC #1.C.22.1.2) is the thiol-activated peptide, Lactococcin B, included in Class IIc by Klaenhammer (1993).

Many bacteriocins have been identified in addition to those tabulated in the TC system, but those listed are among the best characterized, with respect to evidence for channel formation in target bacterial membranes. Class III and IV bacteriocins (Klaenhammer, 1993) are large heat-labile proteins that function by mechanisms unrelated to those of the bacteriocins listed here.